PAEP (progestagen-associated endometrial protein)
Signalling relations curated in SPIKE. Organism: Homo sapiens.

Interacts with: COPS6 (IP) [PMID 16169070]; UBE2E1 (IP) [PMID 16169070]; LRIF1 (Y2H) [PMID 16169070]; SMAD3 (Y2H) [PMID 15527767, 17145710]; EEF1A1 (IP) [PMID 16169070]; IGSF21 (Y2H) [PMID 16169070, 17145710]; RIF1 (Y2H) [PMID 17145710]; CCR5 (Y2H) [PMID 17145710]; XRCC6 (IP) [PMID 16169070]